STM_v1_0: GlycolysisGluconeogenesis
Organism: Salmonella enterica subsp. enterica serovar Typhimurium str. LT2
22 reactions and 31 genes.

reaction | equation | compartment | EC | gene rule | PMID
ENO: Enolase | D-Glycerate 2-phosphate <-> H2O + Phosphoenolpyruvate | cytosol | 4.2.1.11 | eno | -
PYK: Pyruvate kinase | ADP + H+ + Phosphoenolpyruvate -> ATP + Pyruvate | cytosol | 2.7.1.40 | pykA or pykF | -
PDH: Pyruvate dehydrogenase | CoA + NAD+ + Pyruvate -> Acetyl-CoA + CO2 + NADH | cytosol | 1.8.1.4, 1.2.1.51, 1.2.4.1, 2.3.1.12 | aceE and aceF and lpdA | -
PPS: Phosphoenolpyruvate synthase | ATP + H2O + Pyruvate -> AMP + 2 H+ + Phosphoenolpyruvate + Phosphate | cytosol | 2.7.9.2 | pps | -
G1PPpp: Glucose-1-phosphatase | D-Glucose 1-phosphate + H2O -> D-Glucose + Phosphate | periplasm | 3.1.3.10 | agp | -
PGM: Phosphoglycerate mutase | D-Glycerate 2-phosphate <-> 3-Phospho-D-glycerate | cytosol | 5.4.2.1, 5.4.2.11, 5.4.2.12 | pmgI or gpmB or gpmA | -
PGK: Phosphoglycerate kinase | 3-Phospho-D-glycerate + ATP <-> 3-Phospho-D-glyceroyl phosphate + ADP | cytosol | 2.7.2.3 | pgk | -
GAPD: Glyceraldehyde-3-phosphate dehydrogenase | Glyceraldehyde 3-phosphate + NAD+ + Phosphate <-> 3-Phospho-D-glyceroyl phosphate + H+ + NADH | cytosol | 1.2.1.12, 1.2.1.59 | gapA | -
F6PA: Fructose 6-phosphate aldolase | D-Fructose 6-phosphate <-> Dihydroxyacetone + Glyceraldehyde 3-phosphate | cytosol | 4.1.2 | talC | -
FBA: Fructose-bisphosphate aldolase | D-Fructose 1,6-bisphosphate <-> Dihydroxyacetone phosphate + Glyceraldehyde 3-phosphate | cytosol | 4.1.2.13 | fbaB or fba | -
TPI: Triose-phosphate isomerase | Dihydroxyacetone phosphate <-> Glyceraldehyde 3-phosphate | cytosol | 5.3.1.1 | tpiA | -
FBP: Fructose-bisphosphatase | D-Fructose 1,6-bisphosphate + H2O -> D-Fructose 6-phosphate + Phosphate | cytosol | 3.1.3.11 | glpX or fbp | -
PGI: Glucose-6-phosphate isomerase | D-Glucose 6-phosphate <-> D-Fructose 6-phosphate | cytosol | 5.3.1.9 | pgi | -
PFK: Phosphofructokinase | ATP + D-Fructose 6-phosphate -> ADP + D-Fructose 1,6-bisphosphate + H+ | cytosol | 2.7.1.11 | pfkA or pfkB | -
G6PP: Glucose-6-phosphate phosphatase | D-Glucose 6-phosphate + H2O -> D-Glucose + Phosphate | cytosol | 3.1.3.9, 3.1.3.58 | ybiV(2) or ybiV(1) | -
HEX1: Hexokinase (D-glucose:ATP) | ATP + D-Glucose -> ADP + D-Glucose 6-phosphate + H+ | cytosol | 2.7.1.1, 2.7.1.2 | glk | -
GLBRAN2: 1,4-alpha-glucan branching enzyme (glycogen -> bglycogen) | Glycogen -> Branching glycogen | cytosol | 2.4.1.18 | glgB | -
GLCP2: Glycogen phosphorylase | Branching glycogen + Phosphate -> D-Glucose 1-phosphate | cytosol | 2.4.1.1 | malP or glgP | -
GLGC: Glucose-1-phosphate adenylyltransferase | ATP + D-Glucose 1-phosphate + H+ -> ADPglucose + Diphosphate | cytosol | 2.7.7.27 | glgC | -
GLCS1: Glycogen synthase (ADPGlc) | ADPglucose -> ADP + Glycogen + H+ | cytosol | 2.4.1.21 | glgA | -
GLCP: Glycogen phosphorylase | Glycogen + Phosphate -> D-Glucose 1-phosphate | cytosol | - | glgP or malP | -
GLDBRAN2: Glycogen debranching enzyme (bglycogen -> glycogen) | Branching glycogen -> Glycogen | cytosol | 2.4.1.18 | glgX | -

Genes: eno, talC, fbaB, fba, glpX, fbp, agp, ybiV(2), ybiV(1), gapA, glgB, glgP, malP, glgA, glgX, glgC, glk, aceE, aceF, lpdA, pgi, pfkA, pfkB, pgk, pmgI, gpmB, gpmA, pps, pykA, pykF, tpiA